EC 3.1.3.1: alkaline phosphatase (BRENDA) (part 10 of 13)

Perera, O.P.; Willis, J.D.; Adang, M.J.; Jurat-Fuentes, J.L. Cloning and characterization of the Cry1Ac-binding alkaline phosphatase (HvALP) from Heliothis virescens (2009), Insect Biochem. Mol. Biol., 39, 294-302.
Organisms: Heliothis virescens
Protein: mALP5 (B4X983), mALP1 (C3U1V9), mALP2 (C3U1W0), mALP3 (C3U1W1), mALP4 (C3U1W2)
Source tissue: larva; midgut
Subunits: x * 59000 (predicted), 68000 (estimated), Western Blot analysis
Molecular weight: 59000 Da (x * 59000 (predicted), 68000 (estimated), Western Blot analysis)
Cloning: expressed in Escherichia coli BL21(DE3)
Names used: alkaline phosphatase HvmALP 1; alkaline phosphatase HvmALP 2; alkaline phosphatase HvmALP 3; alkaline phosphatase HvmALP 4; alkaline phosphatase HvmALP 5

Ning, C.; Wu, K.; Liu, C.; Gao, Y.; Jurat-Fuentes, J.L.; Gao, X. Characterization of a Cry1Ac toxin-binding alkaline phosphatase in the midgut from Helicoverpa armigera (Huebner) larvae (2010), J. Insect Physiol., 56, 666-672.
Organisms: Helicoverpa armigera
Protein: B4Z1D6, B4Z1D7
Source tissue: larva; midgut
Subunits: x * 59000, predicted
Molecular weight: 59000 Da (x * 59000, predicted)
pI: 5.8 (predicted); 5.94 (predicted)
Cloning: His-tagged version expressed in Sf9 cell
Purification: immobilized metal ion affinity chromatography (Ni2+)
Names used: alkaline phosphatase HaALP1; alkaline phosphatase HaALP2

Dahl, R.; Sergienko, E.A.; Su, Y.; Mostofi, Y.S.; Yang, L.; Simao, A.M.; Narisawa, S.; Brown, B.; Mangravita-Novo, A.; Vicchiarelli, M.; Smith, L.H.; ONeill, W.C.; Millan, J.L.; Cosford, N.D. Discovery and validation of a series of aryl sulfonamides as selective inhibitors of tissue-nonspecific alkaline phosphatase (TNAP) (2009), J. Med. Chem., 52, 6919-6925.
Organisms: Homo sapiens
Substrates and products: 2-chloro-5-(4-methoxyspiro (1,2-dioxetane-3,2'-(5'-chloro)tricyclo[3.3.1.13,7]decan)-4-yl)phenyl phosphate + H2O -> 2-chloro-5-(4-methoxyspiro (1,2-dioxetane-3,2'-(5'-chloro)tricyclo[3.3.1.13,7]decan)-4-yl)phenol + phosphate (CDP-star); 4-nitrophenyl phosphate + H2O -> 4-nitrophenol + phosphate
Inhibitors (-): 1,4-dimethoxy-2-methylbenzene; 1-chloro-4-ethoxy-2-methylbenzene; 1-chloro-4-methoxy-2-methylbenzene; 1-fluoro-4-methoxybenzene; 2,5-dimethoxy-N-(pyridin-3-yl)benzenesulfonamide; 2,5-dimethoxy-N-(quinolin-3-yl)benzenesulfonamide; 2-chloro-1,4-dimethoxybenzene; 2-ethoxy-5-methyl-N-(pyridin-3-yl)benzenesulfonamide; 2-methoxy-4-nitro-N-(pyridin-3-yl)benzenesulfonamide; 2-methoxy-4-nitro-N-(quinolin-3-yl)benzenesulfonamide; 2-methoxy-5-methyl-N-(pyridin-3-yl)benzenesulfonamide; 2-methoxy-5-methyl-N-(quinolin-3-yl)benzenesulfonamide; 4-bromo-2,5-dimethoxy-N-(pyridin-3-yl)benzenesulfonamide; 4-methoxy-1,2-dimethylbenzene; 5-bromo-2-methoxy-N-(quinolin-3-yl)benzenesulfonamide; 5-chloro-2-ethoxy-N-(pyridin-3-yl)benzenesulfonamide
IC50: 0.00012 mM for 5-bromo-2-methoxy-N-(quinolin-3-yl)benzenesulfonamide; 0.00019 mM for 2,5-dimethoxy-N-(quinolin-3-yl)benzenesulfonamide; 0.00051 mM for 1-chloro-4-methoxy-2-methylbenzene; 0.00054 mM for 5-chloro-2-ethoxy-N-(pyridin-3-yl)benzenesulfonamide; 0.00065 mM for 2-methoxy-5-methyl-N-(quinolin-3-yl)benzenesulfonamide; 0.00069 mM for 1-chloro-4-ethoxy-2-methylbenzene; 0.00074 mM for 2-methoxy-4-nitro-N-(quinolin-3-yl)benzenesulfonamide; 0.00106 mM for 2,5-dimethoxy-N-(pyridin-3-yl)benzenesulfonamide; 0.00113 mM for 2-chloro-1,4-dimethoxybenzene; 0.00113 mM for 2-ethoxy-5-methyl-N-(pyridin-3-yl)benzenesulfonamide; 0.00129 mM for 1-fluoro-4-methoxybenzene; 0.00149 mM for 1,4-dimethoxy-2-methylbenzene; 0.00155 mM for 4-bromo-2,5-dimethoxy-N-(pyridin-3-yl)benzenesulfonamide; 0.00168 mM for 4-methoxy-1,2-dimethylbenzene; 0.00185 mM for 2-methoxy-5-methyl-N-(pyridin-3-yl)benzenesulfonamide; 0.00316 mM for 2-methoxy-4-nitro-N-(pyridin-3-yl)benzenesulfonamide
Names used: tissue-nonspecific alkaline phosphatase

Ding, J.; Ghali, O.; Lencel, P.; Broux, O.; Chauveau, C.; Devedjian, J.C.; Hardouin, P.; Magne, D. TNF-alpha and IL-1beta inhibit RUNX2 and collagen expression but increase alkaline phosphatase activity and mineralization in human mesenchymal stem cells (2009), Life Sci., 84, 499-504.
Organisms: Homo sapiens
Source tissue: mesenchymal stem cell
Names used: tissue-nonspecific alkaline phosphatase

Liu, X.; Wang, H.; Liang, Y.; Yang, J.; Zhang, H.; Lei, H.; Shen, Y.; Sun, Y. Production and characterization of a single-chain Fv antibody-alkaline phosphatase fusion protein specific for clenbuterol (2010), Mol. Biotechnol., 45, 56-64.
Organisms: Escherichia coli
Protein: phoA (P00634) (gene phoA)
Substrates and products: 4-nitrophenyl phosphate + H2O -> 4-nitrophenol + phosphate
KM: 0.02982 mM for 4-nitrophenyl phosphate (single-chain Fv antibody fusion protein)
kcat: 113.6 s-1 for 4-nitrophenyl phosphate (single-chain Fv antibody fusion protein)
kcat/KM: 3810 mM-1 s-1 for 4-nitrophenyl phosphate (single-chain Fv antibody fusion protein)
Cloning: single-chain Fv antibody fusion protein expressed in Escherichia coli BL21(DE3)pLysS
Purification: affinity chromatography
Names used: alkaline phosphatase

Navarro-Rodenas, A.; Morte, A.; Perez-Gilabert, M. Partial purification, characterisation and histochemical localisation of alkaline phosphatase from ascocarps of the edible desert truffle Terfezia claveryi Chatin (2009), Plant Biol., 11, 678-685.
Organisms: Terfezia claveryi, Terfezia claveryi Chatin
Protein: Chatin [Terfezia claveryi, Terfezia claveryi Chatin]
Substrates and products: 4-nitrophenyl phosphate + H2O -> 4-nitrophenol + phosphate [Terfezia claveryi, Terfezia claveryi Chatin]
Inhibitors (-): orthovanadate (70% inhibition at 1 mM, competitive) [Terfezia claveryi]; Tartrate (5.9% inhibition at 1 mM) [Terfezia claveryi]
Ki: 0.0425 mM for orthovanadate [Terfezia claveryi]
KM: 9 mM for 4-nitrophenyl phosphate [Terfezia claveryi]
Specific activity: 0.3 µmol/min/mg (after partial purification) [Terfezia claveryi]
Source tissue: ascocarp [Terfezia claveryi]; gleba (peridium, hypothecium and ascogenic hyphae) [Terfezia claveryi]
pH optimum: 10 [Terfezia claveryi]
Temperature optimum: 45 °C [Terfezia claveryi]
Thermal stability: 45 °C (1 h 45°C: 75% remaining activity) [Terfezia claveryi]
Purification: fractional precipitation with polyethylene glycol (3-7% PEG 8000) [Terfezia claveryi]
Names used: alkaline phosphatase [Terfezia claveryi]

Njoku, V.; Chikezie, P.; Kaoje, A. Kinetic studies of alkaline phosphatase extracted from rabbit (Lepus townsendii) liver (2011), Afr. J. Biotechnol., 10, 3157-3162.
Organisms: Lepus townsendii
Substrates and products: 4-nitrophenyl phosphate + H2O -> 4-nitrophenol + phosphate
Inhibitors (-): NaH2PO4
Ki: 0.9 mM for NaH2PO4 (pH 9.2, 45°C)
KM: 0.5 mM for 4-nitrophenyl phosphate (pH 9.2, 45°C, Vmax: 0.02 mM/min)
pH optimum: 9.2
pH range: 8.4-10.4
Temperature optimum: 45 °C
Temperature range: 35-55 °C
Names used: alkaline phosphatase

Iqbal, J. An enzyme immobilized microassay in capillary electrophoresis for characterization and inhibition studies of alkaline phosphatases (2011), Anal. Biochem., 414, 226-231.
Organisms: Bos taurus
Substrates and products: 4-nitrophenyl phosphate + H2O -> 4-nitrophenol + phosphate
Inhibitors (-): arsenate (irreversible inhibitor); phosphate (competitive inhibitor); theophylline (reversible non-competitive inhibitor)
Ki: 0.000261 mM for arsenate (pH 9.5, 37°C, standard spectrophotometric assays); 0.00241 mM for phosphate (pH 9.5, 37°C, ALP immobilized capillary electrophoresis, Ki value is close to the Ki values obtained by the standard spectrophotometric assay); 0.00311 mM for phosphate (pH 9.5, 37°C, standard spectrophotometric assays); 0.0089 mM for arsenate (pH 9.5, 37°C, ALP immobilized capillary electrophoresis, Ki value is close to the Ki values obtained by the standard spectrophotometric assay); 0.05 mM for theophylline (pH 9.5, 37°C, ALP immobilized capillary electrophoresis, Ki value is close to the Ki values obtained by the standard spectrophotometric assay); 0.096 mM for theophylline (pH 9.5, 37°C, standard spectrophotometric assays)
KM: 0.082 mM for 4-nitrophenyl phosphate (pH 9.5, 37°C, Vmax: 0.96 nmol/min/mg enzyme, CIAP immobilized enzyme reactor (in excellent agreement with a Km value of calf ALP enzyme using a 96-well microplate reader))
Source tissue: intestine
pH optimum: 9.5 (assay at)
Temperature optimum: 37 °C (assay at)
Application: biotechnology (a simple and fast dynamically coated capillary electrophoretic method is developed for the characterization and inhibition studies of alkaline phosphatases)
Names used: alkaline phosphatase; calf intestinal alkaline phosphatase; CIAP

Wang, Z.; Liu, S.; Yang, B.; Liu, Z. Characterization of soluble and membrane-bound alkaline phosphatase in Nilaparvata lugens and their potential relation to development and insecticide resistance (2011), Arch. Insect Biochem. Physiol., 78, 30-45.
Organisms: Nilaparvata lugens
Substrates and products: 2-naphthyl phosphate + H2O -> 2-naphthol + phosphate
Activators (+): 20-hydroxyecdysone; fenvalerate
Specific activity: 0.093 µmol/min/mg (pH 9.3, 25°C); 0.214 µmol/min/mg (pH 10.5, 25°C)
Expression: up-regulated (Nl-sALP mRNA level is significantly higher in a fenvalerate resistant population, compared with Sus strain); up-regulated (Nl-sALP mRNA level is up-regulated upon treatment with 20-hydroxyecdysone or insecticide fenvalerate)
Localisation: membrane (insoluble membrane-bound protein)
Molecular weight: 60200 Da (calculated from cDNA); 62700 Da (calculated from cDNA)
pH range: 9.3-9.4 (most active pH values for the soluble fraction); 10.5-10.6 (most active pH values for the insoluble fraction)
Temperature optimum: 25 °C (assay at)
Names used: Nl-ALP1 (soluble protein); Nl-ALP2 (insoluble memrane-bound protein)

Mirhashemi, S.; Moshtaghie, A.; Ani, M.; Aarabi, M. In vivo and in vitro studies of kinetic changes of serum, liver and brain high and low molecular weight alkaline phosphatase following aluminium exposure in rat (2010), Asian J. Biochem., 5, 1-11.
Organisms: Rattus norvegicus
Metals and ions: Al3+ (inhibits high molecular weight and low molecular weight alkaline phosphatase non-competitively)
Expression: down-regulated (in vivo studies show that injection of AlCl3 in male rats results in decreased expression of brain and liver alkaline phosphatase. Gel filtration experiments disclose a high level of high molecular weight alkaline phosphatase compared to control animals); down-regulated (in vivo studies show that injection of AlCl3 in male rats results in decreased expression of brain and liver alkaline phosphatase. Gel filtration studies show a significant reduction in low molecular weight alkaline phosphatase compared to control groups); up-regulated (in vivo studies show that injection of AlCl3 in male rats results in an increased expression of serum alkaline phosphatase)
Source tissue: brain; liver; serum
Thermal stability: high molecular weight alkaline phosphatase is less heat and urea stable than low molecular weight alkaline phosphatase; low molecular weight alkaline phosphatase is more heat and urea stable than high molecular weight alkaline phosphatase
Names used: high molecular weight alkaline phosphatase; low molecular weight alkaline phosphatase

Luo, M.; Guo, Y.; Deng, J.; Wei, H.; Zhang, Z.; Leng, Y.; Men, D.; Song, L.; Zhang, X.; Zhou, Y. Characterization of a monomeric heat-labile classical alkaline phosphatase from Anabaena sp. PCC7120 (2010), Biochemistry, 75, 655-664.
Organisms: Anabaena sp.
Substrates and products: 4-nitrophenyl phosphate + H2O -> 4-nitrophenol + phosphate
Metals and ions: Co2+ (enzyme exhibits 1.4fold activation in the presenece of 1 mM Co2+); Mg2+ (metalloenzyme containing Mg2+ and Zn2+ with a molar ratio of 1:2, enzyme exhibits 1.6fold activation in the presenece of 1 mM Co2+); Zn2+ (metalloenzyme containing Mg2+ and Zn2+ with a molar ratio of 1:2)
Inhibitors (-): EDTA; phosphate (competitive inhibitor)
Ki: 0.0472 mM for phosphate (pH 8.0, 25°C)
KM: 0.0145 mM for 4-nitrophenyl phosphate (pH 8, 25°C, in the presence of phosphate acceptor (1 M Tris-HCl buffer)); 3.6 mM for 4-nitrophenyl phosphate (pH 8, 25°C, without phosphate acceptor)
kcat: 29.9 s-1 for 4-nitrophenyl phosphate (pH 8, 25°C, in the presence of phosphate acceptor (1 M Tris-HCl buffer))
Specific activity: 6 µmol/min/mg (pH 8, 25°C, without phosphate acceptor); 16.3 µmol/min/mg (pH 8, 25°C, in the presence of phosphate acceptor (1 M Tris-HCl buffer))
Expression: up-regulated (transcription is upregulated during phosphate starving)
Variants: D25A (mutant exhibits a slight increase in activity); D460A (activity is significantly decreased in the presence or absence of a phosphate acceptor); D505A (activity is significantly decreased in the presence or absence of a phosphate acceptor); E445A (activity is significantly decreased in the presence or absence of a phosphate acceptor); H216A (activity is significantly decreased in the presence or absence of a phosphate acceptor); H464A (mutant is almost inactive in 1 M Tris buffer, but has an increased activity in 0.1 M Mops buffer); H506A (activity is significantly decreased in the presence or absence of a phosphate acceptor); H566A (mutant is almost inactive in 1 M Tris buffer, but has an increased activity in 0.1 M Mops buffer); R229A (activity is significantly decreased in the presence or absence of a phosphate acceptor); S165A (activity is significantly decreased in the presence or absence of a phosphate acceptor); T218A (activity is significantly decreased in the presence or absence of a phosphate acceptor)
Subunits: monomer
Molecular weight: 66000 Da (SDS-PAGE); 70000 Da (gel filtration)
pH optimum: 8 (assay at); 11 (optimal pH)
Temperature optimum: 25 °C (assay at)
pH stability: 1-2 (enzyme inactivated above pH 12)
Thermal stability: 50 °C (enzyme rapidly inactivated at 50°C)
Names used: alkaline phosphatase; all2843; alr5291 (alr5291 encodes a protein that is an atypical alkaline phosphatase like other cyanobacteria PhoAs)

Yang, Z.; Liu, X.; Chen, C.; Halling, P. Hofmeister effects on activity and stability of alkaline phosphatase (2010), Biochim. Biophys. Acta, 1804, 821-828.
Organisms: Bos taurus
Substrates and products: 4-nitrophenyl phosphate + H2O -> 4-nitrophenol + phosphate
Metals and ions: sulfate (the rate of irreversible thermal inactivation is strongly reduced by addition of kosmotropic anions like sulfate (half-life increases from 8 to 580 min at 60 °C))
Inhibitors (-): KCl (reduced enzymatic activity and significantly decreased Vmax/Km ratio); KNO3 (reduced enzymatic activity and significantly decreased Vmax/Km ratio); KPF6 (reduced enzymatic activity and significantly decreased Vmax/Km ratio); Na2SO4 (reduced enzymatic activity and significantly decreased Vmax/Km ratio); NaBF4 (reduced enzymatic activity and significantly decreased Vmax/Km ratio); NaCl (reduces enzymatic activity and significantly decreased Vmax/Km ratio); NaNO3 (reduced enzymatic activity and significantly decreased Vmax/Km ratio); Sodium acetate (reduced enzymatic activity and significantly decreased Vmax/Km ratio); Sodium citrate (reduced enzymatic activity and significantly decreased Vmax/Km ratio)
KM: 0.69 mM for 4-nitrophenyl phosphate (pH 10, 37°C, Vmax: 0.02 mM/min); 1.37 mM for 4-nitrophenyl phosphate (pH not specified, 37°C, Vmax: 0.011 mM/min, in the presence of 0.8 M NaN3); 1.91 mM for 4-nitrophenyl phosphate (pH 9.5, 37°C, Vmax: 0.029 mM/min, in the presence of 0.8 M KNO3); 2.52 mM for 4-nitrophenyl phosphate (pH 9.5, 37°C, Vmax: 0.023 mM/min, in the presence of 0.8 M KCl); 2.54 mM for 4-nitrophenyl phosphate (pH 10, 37°C, Vmax: 0.018 mM/min, in the presence of 0.8 M NaAc); 2.73 mM for 4-nitrophenyl phosphate (pH 9.25, 37°C, Vmax: 0.02 mM/min, in the presence of 0.8 M KPF6); 3.43 mM for 4-nitrophenyl phosphate (pH 9.25, 37°C, Vmax: 0.021 mM/min, in the presence of 0.8 M NaNO3); 4.4 mM for 4-nitrophenyl phosphate (pH 9, 37°C, Vmax: 0.016 mM/min, in the presence of 0.8 M NaBF4); 4.42 mM for 4-nitrophenyl phosphate (pH 9.5, 37°C, Vmax: 0.028 mM/min, in the presence of 0.8 M NaCl); 6.87 mM for 4-nitrophenyl phosphate (pH 9, 37°C, Vmax: 0.022 mM/min, in the presence of 0.8 M Na2SO4); 7.32 mM for 4-nitrophenyl phosphate (pH not specified, 37°C, Vmax: 0.019 mM/min, in the presence of 0.8 M Na citrate)
pH optimum: 9.8 (assay at)
Temperature optimum: 37 °C (assay at)
Thermal stability: 50-70 °C (the half-lives for the enzyme incubated in saltfree buffer at 50°C, 60°C, and 70°C is determined to be 5.3 h, 7.9 min, and 1.7 min. All the salts tested show the ability to stabilize the enzyme when incubated at 70°C)
Names used: alkaline phosphatase

Ishida, Y.; Komaru, K.; Oda, K. Molecular characterization of tissue-nonspecific alkaline phosphatase with an Ala to Thr substitution at position 116 associated with dominantly inherited hypophosphatasia (2011), Biochim. Biophys. Acta, 1812, 326-332.
Organisms: Homo sapiens
Variants: A116T (mutant responsible for hypophosphatasia shows negligible alkaline phosphatase activity and a weak dominant negative effect when co-expressed with the wild-type enzyme, mutant exists as a monomer and heterogeneously associated aggregates covalently linked via disulfide bonds in contrast to wild-type enzyme which exists as a homodimer)
Cloning: expressed in COS-1 cells
Names used: alkaline phosphatase

Chang, L.; Duy, D.; Mébarek, S.; Popowycz, F.; Pellet-Rostaing, S.; Lemaire, M.; Buchet, R. Synthesis and evaluation of thiophenyl derivatives as inhibitors of alkaline phosphatase (2011), Bioorg. Med. Chem. Lett., 21, 2297-2301.
Organisms: Sus scrofa
Inhibitors (-): 3-(thiophen-3-yl)-5,6-dihydroimidazo[2,1-b][1,3]thiazole hydrochloride; 6-(thiophen-2-yl)-2,3,5,6-tetrahydroimidazo[2,1-b][1,3]thiazole hydrochloride; 6-(thiophen-2-yl)-5,6-dihydroimidazo[2,1-b][1,3]thiazole hydrochloride; 6-(thiophen-3-yl)-2,3,5,6-tetrahydroimidazo[2,1-b][1,3]thiazole hydrochloride; 6-(thiophen-3-yl)-2,3-dihydroimidazo[2,1-b][1,3]thiazole hydrochloride; 6-(thiophen-3-yl)-5,6-dihydroimidazo[2,1-b][1,3]thiazole hydrochloride; 6-(thiophen-3-yl)imidazo[2,1-b][1,3]thiazole hydrochloride; levamisole
IC50: 0.042 mM for 6-(thiophen-3-yl)-5,6-dihydroimidazo[2,1-b][1,3]thiazole hydrochloride (pH 10.4, 37°C); 0.078 mM for levamisole (pH 7.8, 37°C); 0.084 mM for 6-(thiophen-3-yl)-5,6-dihydroimidazo[2,1-b][1,3]thiazole hydrochloride (pH 7.8, 37°C); 0.093 mM for levamisole (pH 10.4, 37°C); 0.192 mM for 6-(thiophen-3-yl)-2,3,5,6-tetrahydroimidazo[2,1-b][1,3]thiazole hydrochloride (pH 7.8, 37°C); 0.26 mM for 6-(thiophen-2-yl)-5,6-dihydroimidazo[2,1-b][1,3]thiazole hydrochloride (pH 7.8, 37°C); 0.331 mM for 6-(thiophen-2-yl)-5,6-dihydroimidazo[2,1-b][1,3]thiazole hydrochloride (pH 10.4, 37°C); 0.408 mM for 6-(thiophen-3-yl)-2,3,5,6-tetrahydroimidazo[2,1-b][1,3]thiazole hydrochloride (pH 10.4, 37°C); 0.8 mM for 6-(thiophen-2-yl)-2,3,5,6-tetrahydroimidazo[2,1-b][1,3]thiazole hydrochloride (pH 10.4, 37°C, value higher than 0.8 mM); 0.8 mM for 6-(thiophen-3-yl)imidazo[2,1-b][1,3]thiazole hydrochloride (pH 10.4, 37°C, value higher than 0.8 mM); 0.8 mM for 6-(thiophen-3-yl)-2,3-dihydroimidazo[2,1-b][1,3]thiazole hydrochloride (pH 10.4, 37°C, value higher than 0.8 mM); 0.8 mM for 3-(thiophen-3-yl)-5,6-dihydroimidazo[2,1-b][1,3]thiazole hydrochloride (pH 10.4, 37°C, value higher than 0.8 mM); 0.8 mM for 6-(thiophen-2-yl)-2,3,5,6-tetrahydroimidazo[2,1-b][1,3]thiazole hydrochloride (pH 7.8, 37°C, value higher than 0.8 mM); 0.8 mM for 6-(thiophen-3-yl)imidazo[2,1-b][1,3]thiazole hydrochloride (pH 7.8, 37°C, value higher than 0.8 mM); 0.8 mM for 6-(thiophen-3-yl)-2,3-dihydroimidazo[2,1-b][1,3]thiazole hydrochloride (pH 7.8, 37°C, value higher than 0.8 mM); 0.8 mM for 3-(thiophen-3-yl)-5,6-dihydroimidazo[2,1-b][1,3]thiazole hydrochloride (pH 7.8, 37°C, value higher than 0.8 mM)
Source tissue: kidney
pH optimum: 7.8 (physiological condition); 10.4 (optimal condition for the biological assay)
Temperature optimum: 37 °C (assay at)
Names used: TNAP

Brun-Heath, I.; Ermonval, M.; Chabrol, E.; Xiao, J.; Palkovits, M.; Lyck, R.; Miller, F.; Couraud, P.; Mornet, E.; Fonta, C. Differential expression of the bone and the liver tissue non-specific alkaline phosphatase isoforms in brain tissues (2011), Cell Tissue Res., 343, 521-536.
Organisms: Callithrix jacchus, Homo sapiens, Mus musculus
Source tissue: bone [Mus musculus, Homo sapiens, Callithrix jacchus]; brain [Mus musculus, Homo sapiens, Callithrix jacchus]; endothelial cell (endothelial cells exclusively express the bone TNAP transcript) [Mus musculus]; endothelial cell (neuronal and endothelial cells exclusively express the bone TNAP transcript) [Homo sapiens, Callithrix jacchus]; liver [Mus musculus]; neuron (neuronal and endothelial cells exclusively express the bone TNAP transcript) [Homo sapiens, Callithrix jacchus]; neuron (neuronal cells express the bone as well as the liver TNAP transcript) [Mus musculus]
Names used: ALPL [Mus musculus, Homo sapiens, Callithrix jacchus]; tissue non-specific alkaline phosphatase [Mus musculus, Homo sapiens, Callithrix jacchus]; TNAP [Mus musculus, Homo sapiens, Callithrix jacchus]

Sekiguchi, S.; Hashida, Y.; Yasukawa, K.; Inouye, K. Effects of amines and aminoalcohols on bovine intestine alkaline phosphatase activity (2011), Enzyme Microb. Technol., 49, 171-176.
Organisms: Bos taurus
Substrates and products: 4-nitrophenyl phosphate + H2O -> 4-nitrophenol + phosphate
Activators (+): diethanolamine (highly activates BIALP. Km values increase with increasing concentrations of diethanolamine and N-methylethanolamine, but not triethanolamine); N-Methylethanolamine (highly activates BIALP. Km values increase with increasing concentrations of diethanolamine and N-methylethanolamine, but not triethanolamine); triethanolamine (highly activates BIALP. Km values increase with increasing concentrations of diethanolamine and N-methylethanolamine, but not triethanolamine)
KM: for 4-nitrophenyl phosphate (the Km values increase with increasing concentrations of diethanolamine and N-methylethanolamine, but not triethanolamine); 0.07 mM for 4-nitrophenyl phosphate (pH 9.8, 20°C, 0.05 M diethanolamine); 0.09 mM for 4-nitrophenyl phosphate (pH 9.8, 20°C, 0.05 M methylamine); 0.18 mM for 4-nitrophenyl phosphate (pH 9.8, 20°C, 0.2 M N-methylethanolamine); 0.24 mM for 4-nitrophenyl phosphate (pH 9.8, 20°C, 0.1 M triethanolamine); 0.3 mM for 4-nitrophenyl phosphate (pH 9.8, 20°C, 0.05 M ethanolamine); 0.3 mM for 4-nitrophenyl phosphate (pH 9.8, 20°C, 1 M ethanolamine); 0.31 mM for 4-nitrophenyl phosphate (pH 9.8, 20°C, 1 M triethanolamine); 0.35 mM for 4-nitrophenyl phosphate (pH 9.8, 20°C, 0.02 M dimethylamine); 0.35 mM for 4-nitrophenyl phosphate (pH 9.8, 20°C, 0.02 M ethylamine); 0.43 mM for 4-nitrophenyl phosphate (pH 9.8, 20°C, 1 M ethylamine); 0.62 mM for 4-nitrophenyl phosphate (pH 9.8, 20°C, 1 M methylamine); 0.65 mM for 4-nitrophenyl phosphate (pH 9.8, 20°C, 1 M dimethylamine); 0.83 mM for 4-nitrophenyl phosphate (pH 9.8, 20°C, 1 M diethanolamine); 2.5-3 mM for 4-nitrophenyl phosphate (pH 9.8, 20°C, 1 M N-methylethanolamine)
kcat: 140 s-1 for 4-nitrophenyl phosphate (pH 9.8, 20°C, 0.05 M methylamine); 150 s-1 for 4-nitrophenyl phosphate (pH 9.8, 20°C, 0.02 M dimethylamine); 190 s-1 for 4-nitrophenyl phosphate (pH 9.8, 20°C, 0.05 M diethanolamine); 300 s-1 for 4-nitrophenyl phosphate (pH 9.8, 20°C, 1 M ethanolamine); 330 s-1 for 4-nitrophenyl phosphate (pH 9.8, 20°C, 1 M methylamine); 370 s-1 for 4-nitrophenyl phosphate (pH 9.8, 20°C, 1 M dimethylamine); 400 s-1 for 4-nitrophenyl phosphate (pH 9.8, 20°C, 1 M ethylamine); 450 s-1 for 4-nitrophenyl phosphate (pH 9.8, 20°C, 0.02 M ethylamine); 500 s-1 for 4-nitrophenyl phosphate (pH 9.8, 20°C, 0.2 M N-methylethanolamine); 610 s-1 for 4-nitrophenyl phosphate (pH 9.8, 20°C, 0.05 M ethanolamine); 840 s-1 for 4-nitrophenyl phosphate (pH 9.8, 20°C, 0.1 M triethanolamine); 1240 s-1 for 4-nitrophenyl phosphate (pH 9.8, 20°C, 1 M diethanolamine); 1450 s-1 for 4-nitrophenyl phosphate (pH 9.8, 20°C, 1 M triethanolamine); 2250 s-1 for 4-nitrophenyl phosphate (pH 9.8, 20°C, 1 M N-methylethanolamine)
Source tissue: intestine
pH optimum: 9.8 (assay at)
Temperature optimum: 20 °C (assay at)
Names used: alkaline phosphatase; BIALP

McCarthy, S.; Rafferty, S.; Frost, P. Responses of alkaline phosphatase activity to phosphorus stress in Daphnia magna (2010), J. Exp. Biol., 213, 256-261.
Organisms: Daphnia magna
Substrates and products: 4-nitrophenyl phosphate + H2O -> 4-nitrophenol + phosphate
Inhibitors (-): phosphate
Function: physiological function (Daphnia magna eating phosphorus-poor food have significantly higher alkaline phosphatase activity in their bodies compared with individuals eating phosphorus-rich food. By contrast, poor phosphorus-nutrition of Daphnia lowers alkaline phosphatase activity in released materials compared with that measured from their phosphorus-sufficient conspecifics)
pH optimum: 8 (assay at)
Names used: alkaline phosphatase

Wende, A.; Johansson, P.; Vollrath, R.; Dyall-Smith, M.; Oesterhelt, D.; Grininger, M. Structural and biochemical characterization of a halophilic archaeal alkaline phosphatase (2010), J. Mol. Biol., 400, 52-62.
Organisms: Halobacterium salinarum
Protein: aph (B0R9W3)
Substrates and products: 4-nitrophenyl phosphate + H2O -> 4-nitrophenol + phosphate
Metals and ions: NaCl (assays at 4 M NaCl)
Activators (+): Tris (dephosphorylation of substrate is doubled when the Tris concentration in the reaction buffer is increased from 20 mM to 500 mM)
Inhibitors (-): phosphate
Ki: 0.56 mM for phosphate (pH 10.5, 20°C, 4 M NaCl)
KM: 0.45 mM for 4-nitrophenyl phosphate (pH 10.5, 20°C, 4 M NaCl)
Function: malfunction (deletion of OE5192R produces a mutant strain with virtually no phosphatase activity)
Subunits: dimer (enzyme forms dimers composed of dominant beta-sheet structures sandwiched by alpha-helices. Active sites are well-accessible)
Molecular weight: 45300 Da (predicted from cDNA); 50000 Da (mass spectrometric analysis of SDS-PAGE-separated protein); 110000 Da (mass spectrometric analysis of SDS-PAGE-separated protein)
pH optimum: 10.5
Temperature optimum: 20 °C (determination of kinetic constants at); 37 °C (all other experiments at)
pH stability: 7.5 (stability impaired at pH 10.5. Highest stability at pH 7.5)
Crystal structure: diffracting crystals are grown using the hanging-drop vapor diffusion method. Crystallographic data are collected to a resolution of 1.7 A
Purification: using a HiLoad 16/60 Superdex 200 prep-grade column
Names used: alkaline phosphatase; HSAP; OE5192R; OE5192R (gene coding for HSAP)

Ou, L.; Huang, B.; Hong, H.; Qi, Y.; Lu, S. Comparative alkaline phosphatase characteristics of the algal bloom dinoflagellates Prorocentrum donghaiense and Alexandrium catenella, and the diatom skeletonema costatum (2010), J. Phycol., 46, 260-265.
Organisms: Alexandrium catenella, Prorocentrum donghaiense, Skeletonema costatum
Expression: up-regulated (alkaline phosphatase is inducible and is expressed by algae under phosphorus-stress conditions. No constitutive AP enzyme is detected. Once alkaline phosphatase is produced, it is gradually released into the water, and the algae reinduces alkaline phosphatase production) [Skeletonema costatum, Prorocentrum donghaiense, Alexandrium catenella]
Localisation: in Alexandrium catenella alkaline phosphatase covers the whole cell, and the alkaline phosphatase production sites are mainly in the cell with only some on the cell surface [Alexandrium catenella]; in Prorocentrum donghaiense, alkaline phosphatase covers most of the cell, and the alkaline phosphatase production sites are mainly on the cell surface, although some can be observed inside cells [Prorocentrum donghaiense]; in Skeletonema costatum only one or two alkaline phosphatase production sites can be detected, which are all on the cell surface [Skeletonema costatum]
Names used: alkaline phosphatase [Skeletonema costatum, Prorocentrum donghaiense, Alexandrium catenella]

Bhardwaj, R.; Skelly, P.J. Characterization of schistosome tegumental alkaline phosphatase (SmAP) (2011), PLoS Negl. Trop. Dis., 5, e1011.
Organisms: Schistosoma mansoni
Protein: A8TKU6
Substrates and products: 4-nitrophenyl phosphate + H2O -> 4-nitrophenol + phosphate; AMP + H2O -> adenosine + phosphate
Function: malfunction (the ability of living parasites to cleave exogenous adenosine monophosphate and generate adenosine is very largely abolished when SmAP gene expression is suppressed following RNAi treatment targeting the gene)
Source tissue: SmAP gene is most highly expressed in intravascular parasite life stages. Using immunofluorescence and immuno-electron microscopy, it is shown that SmAP is expressed at the host/parasite interface and in internal tissues
Post-translational modification: glycoprotein
Subunits: homodimer (Western blot analysis, 2 * 60000)
Molecular weight: 60000 Da (predicted from cDNA, Western blot); 120000 Da (Western blot, in the absence of reducing agent)
pH optimum: 8.9 (assay at)
Temperature optimum: 37 °C (assay at)
Names used: SmAP

Ishibashi, M.; Oda, K.; Arakawa, T.; Tokunaga, M. Cloning, expression, purification and activation by Na ion of halophilic alkaline phosphatase from moderate halophile Halomonas sp. 593 (2011), Protein Expr. Purif., 76, 97-102.
Organisms: Halomonas sp.
Substrates and products: 4-nitrophenyl phosphate + H2O -> 4-nitrophenol + phosphate
Metals and ions: Na+ (gel filtration fraction is converted to the native structure by Na2SO4 suggesting the importance of Na ion)
Subunits: dimer (native PAGE)
Molecular weight: 108000 Da (native PAGE)
pH optimum: 10.25 (assay at)
Temperature optimum: 37 °C (assay at)
Cloning: expressed in Escherichia coli
Purification: purified recombinant HaALP is separated into four fractions by gel filtration. Dialyzed against 50 mM Tris-HCl (pH 8.0)/2 mM MgCl2 buffer containing 3 M NaCl, one of these four fractions is activated to almost full activity
Names used: alkaline phosphatase; HaALP

Col, M.; Colak, A.; Ertunga, N.; Yildirim, M.; Özel, A. Cloning, expression and characterization of alkaline phosphatase from a thermophilic bacterium Geobacillus caldoxylosilyticus TK4 (2010), Turk. J. Biochem., 35, 208-214.
Organisms: Parageobacillus caldoxylosilyticus
Protein: C1K6P2
Substrates and products: 4-nitrophenyl phosphate + H2O -> 4-nitrophenol + phosphate
Metals and ions: Al3+ (inhibitory effect); Cd2+ (inhibitory effect); Hg2+ (inhibitory effect)
Inhibitors (-): EDTA
KM: 0.087 mM for 4-nitrophenyl phosphate (pH 9.5, 50°C, Vmax: 0.049 micromol/min/mg)
Molecular weight: 50000 Da (SDS-PAGE); 51590 Da (calculated from cDNA)
pH optimum: 9.5
Temperature optimum: 50 °C
pH stability: 9.5 (100% active after 12 h incubation at 4°C)
Thermal stability: 10-30 °C (100% active for 2 h)
Cloning: expressed in Escherichia coli as a His-tagged fusion protein
Purification: using Ni-NTA chromatography
Names used: alkaline phosphatase

Minamihata, K.; Goto, M.; Kamiya, N. Activation of Pyrococcus furiosus alkaline phosphatase by divalent metal ions (2012), Biotechnol. Lett., 34, 2055-2060.
Organisms: Pyrococcus furiosus
Substrates and products: 4-nitrophenyl phosphate + H2O -> 4-nitrophenol + phosphate
Metals and ions: Ca2+ (partly restores enzymatic activity after EDTA treatment. When Mg2+ is combined with Zn2+, it enhances the catalytic activity up to 3fold); Co2+ (50fold increase in activity compared with activity before EDTA treatment); Mg2+ (partly restores enzymatic activity after EDTA treatment. When Mg2+ is combined with Zn2+, it enhances the catalytic activity up to 3fold); Mn2+ (fully restores enzymatic activity after EDTA treatment); Ni2+ (partly restores enzymatic activity after EDTA treatment); Zn2+ (fully restores enzymatic activity after EDTA treatment)
Inhibitors (-): EDTA (completely deactivates the enzyme)
Temperature optimum: 37 °C (assay at)
Thermal stability: 75 °C (addition of Co2+ after treatment with EDTA results in an enzyme that has low tolerance toward heat treatment of more than 75°C, suggesting that Co2+ destabilizes the tertiary structure of the enzyme at high temperature)
Cloning: expression of the wild-type enzyme in Escherichia coli BL21(DE3)
Names used: PfuAP